Organism: Homo sapiens
Source: CORUM
Cell line: HEK293 cells; SK-N-BE cells
Purification: coimmunoprecipitation; chromatin immunoprecipitation assay
Reference: PMID 21123453

Subunits (3):
- ZBTB17 (zinc finger and BTB domain containing 17): Zinc finger and BTB domain-containing protein 17
- MYCN (MYCN proto-oncogene, bHLH transcription factor): N-myc proto-oncogene protein
- SP1 (Sp1 transcription factor): Transcription factor Sp1

Complex: MYCN-SP1-ZBTB17 complex
The MYCN-SP1-ZBTB17 complex performs transcriptional repression of TRKA and p75NTR, two neurotrophin receptors.
Synonyms: MIZ1-MYCN-SP1 complex
Functions: nucleus; negative regulation of DNA-templated transcription
Disease: The MYCN-SP1-ZBTB17 complex affects neuroblastoma malignancy by inhibiting the cell response to NGF.
